Serine protease
Organism: Homo sapiens
Source: UniProt keyword, keyword

Members (141):
- ACR, C1R, C1RL, C1S, C2, CELA1, CELA2A, CELA2B, CELA3A, CELA3B, CFB, CFD, CFI, CLPP, CMA1, CORIN, CTRB1, CTRB2, CTRC, CTRL, CTSG, DPP4, DPP7, DPP8, DPP9, ELANE, F10, F11, F12, F2, F7, F9, FAP, FURIN, GZMA, GZMB, GZMH, GZMK, GZMM, HABP2, HGFAC, HPN, HTRA1, HTRA2, HTRA3, HTRA4, KLK1, KLK10, KLK11, KLK12
- KLK13, KLK14, KLK15, KLK2, KLK3, KLK4, KLK5, KLK6, KLK7, KLK8, KLK9, KLKB1, LONP1, LONP2, LPA, LTF, MASP1, MASP2, MBTPS1, NUP98, OVCH1, OVCH2, PARL, PCSK1, PCSK2, PCSK4, PCSK5, PCSK6, PCSK7, PCSK9, PLAT, PLAU, PLG, PREP, PREPL, PROC, PRSS1, PRSS12, PRSS16, PRSS2, PRSS21, PRSS22, PRSS23, PRSS27, PRSS29P, PRSS3, PRSS33, PRSS36, PRSS38, PRSS3P2
- PRSS41, PRSS42P, PRSS45P, PRSS46P, PRSS47P, PRSS48, PRSS53, PRSS55, PRSS56, PRSS57, PRSS58, PRSS8, PRTN3, RELN, RHBDD1, RHBDL1, RHBDL2, RHBDL3, ST14, TMPRSS11A, TMPRSS11B, TMPRSS11D, TMPRSS11E, TMPRSS11F, TMPRSS12, TMPRSS13, TMPRSS15, TMPRSS2, TMPRSS3, TMPRSS4, TMPRSS5, TMPRSS6, TMPRSS7, TMPRSS9, TPP1, TPP2, TPSAB1, TPSB2, TPSD1, TPSG1, TYSND1